# Deleted entry
EC 2.4.1.45
Class: Transferases > Glycosyltransferases > Hexosyltransferases

Comment
  Deleted entry: 2-hydroxyacylsphingosine 1-beta-galactosyltransferase, now included with EC 2.4.1.47, N-acylsphingosine galactosyltransferase

History
  EC 2.4.1.45 created 1972, deleted 2016
